N-Succinyl-L-glutamate 5-semialdehyde (cpd03526) in ModelSEED biochemistry

formula C9H11NO6, charge -2, mass 229.0; SMILES O=CCC[C@H](NC(=O)CCC(=O)[O-])C(=O)[O-]; InChIKey XTOKIEIBKARFSZ-LURJTMIESA-L

Synonyms: (2S)-2-(3-Carboxypropanoylamino)-5-oxopentanoic acid; (2S)-2-[(3-carboxylatopropanoyl)amino]-5-oxopentanoate; N2-Succinyl-L-glutamate 5-semialdehyde; N2-succinyl-L-glutamate 5-semialdehyde; N2-succinylglutamate semialdehyde; N2-succinylglutamic semialdehyde; N2-succinylglutamic-semialdehyde

KEGG C05932; MetaCyc CPD-822; ChEBI 58520; BiGG sucgsa

Formed in:
- 2-Oxoglutarate + N2-Succinyl-L-ornithine <=> L-Glutamate + N-Succinyl-L-glutamate 5-semialdehyde (rxn02944, EC 2.6.1.13, 2.6.1.81)
- N-Succinyl-L-glutamate 5-semialdehyde [inside] <=> N-Succinyl-L-glutamate 5-semialdehyde [outside] (rxn31852)
Consumed in:
- H2O + NAD + N-Succinyl-L-glutamate 5-semialdehyde => NADH + 2 H+ + N-Succinyl-L-glutamate (rxn03422, EC 1.2.1.-, 1.2.1.71)
- NAD + N-Succinyl-L-glutamate 5-semialdehyde => NADH + N-Succinyl-L-glutamate (rxn31080)